# cerevisin
EC 3.4.21.48
Class: Hydrolases > Acting on peptide bonds (peptidases) > Serine endopeptidases
Also called: yeast proteinase B; proteinase yscB (gene name); baker's yeast proteinase B; brewer's yeast proteinase; peptidase beta

Reaction
* Hydrolysis of proteins with broad specificity, and of Bz-Arg-OEt Ac-Tyr-OEt. Does not hydrolyse peptide amides

Comment
* From Saccharomyces cerevisiae (baker's yeast, brewer's yeast). In peptidase family S8 (subtilisin family), but contains a Cys residue near the active site His, and is inhibited by mercurials. Proteinase ycaB is a similar enzyme from the yeast Candida albicans [3]

Orthologs
* cerevisin (PRB1, K01336): budding yeast PRB1, YSP3

History
* EC 3.4.21.48 created 1972 as EC 3.4.22.9, transferred 1981 to EC 3.4.21.48

References
* Felix F and Brouillet N. [Purification and properties of 2 peptidases from baker's yeast] Biochim Biophys Acta 122:127-44 (1966) PMID:4961236
* Kominami E et al. The substrate specificity of proteinase B from baker's yeast. Biochim Biophys Acta 661:136-41 (1981) PMID:7028121
* Farley PC et al. The purification and properties of yeast proteinase B from Candida albicans. Biochem J 236:177-84 (1986) PMID:3539100
* Moehle CM et al. Protease B of the lysosomelike vacuole of the yeast Saccharomyces cerevisiae is homologous to the subtilisin family of serine proteases. Mol Cell Biol 7:4390-9 (1987) PMID:3325823
